cichorine biosynthetic gene cluster from Aspergillus nidulans FGSC A4 (MIBiG BGC0000037)

Organism: Aspergillus nidulans FGSC A4 (NCBI taxon 227321)
Biosynthetic class: PKS
Locus: BN001301.1, positions 139085-146905
Annotation: completeness unknown, quality questionable.

Compounds
cichorine: C10H11NO3, 193.0739 Da; SMILES CC1=C(C=C2C(=C1OC)CNC2=O)O; database ids pubchem:442849

Genes, in cluster order
ANIA_06448 (CBF69451.1; 2517 aa, - strand): polyketide synthase, putative (JCVI). predicted role: biosynthetic; domain order SAT - PKS_KS(Iterative-KS) - PKS_AT - PKS_DH2 - PP-binding - PP-binding - cMT

References: PMID 22510154, PMID 24244835